fumonisin B1
Gallus gallus, Comparative Toxicogenomics Database, MeSH C056933

Interactions in context:
- [fumonisin B1 co-treated with HT-2 toxin co-treated with T-2 Toxin co-treated with deoxynivalenol co-treated with 3-acetyldeoxynivalenol co-treated with 15-acetyldeoxynivalenol] affects the expression of AHR1A mRNA (PMID 38092155)
- [fumonisin B1 co-treated with HT-2 toxin co-treated with T-2 Toxin co-treated with deoxynivalenol co-treated with 3-acetyldeoxynivalenol co-treated with 15-acetyldeoxynivalenol] affects the expression of AHRR mRNA (PMID 38092155)
- [fumonisin B1 co-treated with HT-2 toxin co-treated with T-2 Toxin co-treated with deoxynivalenol co-treated with 3-acetyldeoxynivalenol co-treated with 15-acetyldeoxynivalenol] affects the expression of CYP1A2 mRNA (PMID 38092155)
- [fumonisin B1 co-treated with HT-2 toxin co-treated with T-2 Toxin co-treated with deoxynivalenol co-treated with 3-acetyldeoxynivalenol co-treated with 15-acetyldeoxynivalenol] results in increased expression of GPX3 mRNA (PMID 38092155)
- [fumonisin B1 co-treated with HT-2 toxin co-treated with T-2 Toxin co-treated with deoxynivalenol co-treated with 3-acetyldeoxynivalenol co-treated with 15-acetyldeoxynivalenol] results in increased expression of GPX4 mRNA (PMID 38092155)
- [fumonisin B1 co-treated with HT-2 toxin co-treated with T-2 Toxin co-treated with deoxynivalenol co-treated with 3-acetyldeoxynivalenol co-treated with 15-acetyldeoxynivalenol] results in increased expression of GSR mRNA (PMID 38092155)
- [fumonisin B1 co-treated with HT-2 toxin co-treated with T-2 Toxin co-treated with deoxynivalenol co-treated with 3-acetyldeoxynivalenol co-treated with 15-acetyldeoxynivalenol] results in increased expression of GSS mRNA (PMID 38092155)
- [fumonisin B1 co-treated with HT-2 toxin co-treated with T-2 Toxin co-treated with deoxynivalenol co-treated with 3-acetyldeoxynivalenol co-treated with 15-acetyldeoxynivalenol] affects the expression of HSP90AA1 mRNA (PMID 38092155)
- [fumonisin B1 co-treated with HT-2 toxin co-treated with T-2 Toxin co-treated with deoxynivalenol co-treated with 3-acetyldeoxynivalenol co-treated with 15-acetyldeoxynivalenol] affects the expression of KEAP1 mRNA (PMID 38092155)
- [fumonisin B1 co-treated with HT-2 toxin co-treated with T-2 Toxin co-treated with deoxynivalenol co-treated with 3-acetyldeoxynivalenol co-treated with 15-acetyldeoxynivalenol] affects the expression of NFE2L2 mRNA (PMID 38092155)
- [fumonisin B1 co-treated with HT-2 toxin co-treated with T-2 Toxin co-treated with deoxynivalenol co-treated with 3-acetyldeoxynivalenol co-treated with 15-acetyldeoxynivalenol] affects the expression of NFKB1 mRNA (PMID 38092155)
